FKBP4 (FK506 binding protein 4, 59kDa)
Signalling relations curated in SPIKE. Organism: Homo sapiens.

- Upstream: ATM regulates (effect not stated) FKBP4 by phosphorylation [Matsuoka 2007, PMID 17525332]
- Downstream: FKBP4 inhibits (-) PPP3 (Calcineurin) by physical interaction, acting on PPP3CA [Cereghetti 2010, PMID 20489733]
- Interacts with: NR3C1 (IP) [PMID 16189514]; FKBP1A (IP) [PMID 16189514]; SAE1 (IP) [PMID 17353931]; IRF4 (IP) [PMID 16189514]; PHYH (IP) [PMID 16189514]; YWHAZ [PMID 15161933]; GABARAP [PMID 20562859]; SH3GLB2 (IP) [PMID 20562859]